A drug

[Efficacy]
* Active immunization (pneumococcal)

[Diseases]
* Prevention of invasive disease caused by Streptococcus pneumoniae serotypes 3, 6A, 7F, 8, 9N, 10A, 11A, 12F, 15A, 15B, 15C, 16F, 17F, 19A, 20A, 22F, 23A, 23B, 24F, 31, 33F, and 35B

The drug described above: Pneumococcal 21-valent conjugate vaccine
KEGG drug D13153
Also called: Capvaxive (TN)

[Classification]
* Anatomical Therapeutic Chemical (ATC) classification > J ANTIINFECTIVES FOR SYSTEMIC USE > J07 VACCINES > J07A BACTERIAL VACCINES > J07AL Pneumococcal vaccines > J07AL02 Pneumococcus, purified polysaccharides antigen conjugated
* Therapeutic category of drugs in Japan > 6  Agents against pathologic organisms and parasites > 63  Biological preparations > 631  Vaccines > 6311  Bacterial vaccines
* New drug approvals in the USA [br08319.html] > New molecular entities and new therapeutic biological products
* New drug approvals in Japan [br08318.html] > Drugs with new active ingredients
* New drug approvals in the USA, Europe and Japan [br08328.html] > Approval dates by FDA, EMA and PMDA

[Comment]
* The sterile solution of purified capsular polysaccharides from S. pneumoniae serotypes 3, 6A, 7F, 8, 9N, 10A, 11A, 12F, 15A, 15B (de-O-acetylated prior to conjugation), 16F, 17F, 19A, 20A, 22F, 23A, 23B, 24F, 31, 33F, and 35B individually conjugated to CRM197 carrier protein.
* Therapeutic category: 6311
* ATC code: J07AL02
* Product: D13153<JP/US>

[Cross-references]
* PubChem: 518520873
